Nkx2.3 mouse PMID:38311164
Organism: Mus musculus
Type: Gene Ontology causal activity model
Gene products: Nkx2-3

Activities:
1. activity of Nkx2-3 [PMID 38311164]
   occurs in: acinar cell of salivary gland [PMID 38311164]
   is causally upstream of or within cell fate specification [PMID 38311164]

2. activity of Nkx2-3 [PMID 38311164]
   occurs in: sublingual gland [PMID 38311164]
   is causally upstream of or within saliva secretion [PMID 38311164]

3. activity of Nkx2-3 [PMID 38311164]
   occurs in: sublingual gland [PMID 38311164]
   is causally upstream of or within gene expression [PMID 38311164]

4. activity of Nkx2-3 [PMID 38311164]
   occurs in: sublingual gland [PMID 38311164]